Organism: Homo sapiens

Steps:

Reaction 1: Phosphorylation
Equation: dGDP + ATP <=> dGTP
Takes place in: cell
Catalysed by: NME2 | NME4 | NME1 | NME5 | NME6 | NME3 | NME7

Genes (7): NME1, NME2, NME3, NME4, NME5, NME6, NME7

Pathway: ATP + dGDP = ADP + dGTP ( Purine nucleotides and Nucleosides metabolism )
INOH (Pathway Commons 12) MI0030904